miRNA regulation of prostate cancer signaling
Organism: Homo sapiens. WikiPathways WP3981.
Classified as: cancer pathway; prostate cancer

Diagrammatic scheme depicting potential survival pathway-related gene targets of the downregulated microRNAs and their signaling pathways in prostate cancer cells. An integrated in silico and computational prediction databases (DIANA-micro T-CDS, miRBase, and TargetScan) were employed to predict potential targets of a subset of highly downregulated miRNAs (>2-fold) in prostate tumors.
Note that some targeting miRNAs were removed from the original publication figure for clarity. These are represented in supplementary table S3: http://journals.sagepub.com/doi/suppl/10.1177/1535370216681554.

How the pathway is wired (the order is not curated; it follows the arrows of the diagram):
1. (MIR3682, MIR1299, MIR4325, MIR4763, MIR548, MIR3120, MIR3664, MIR4311, MIR363) inhibits PDGFRB
2. PDGFRB leads to PIK3CA
3. PDGFRB leads to GRB2
4. PIK3CA leads to PIP3
5. PIP3 leads to AKT3
6. AKT3 inhibits CASP9 {P}
7. AKT3 inhibits BAD
8. AKT3 inhibits FOXO1 {P}
9. AKT3 inhibits CDKN1A {P}
10. AKT3 inhibits CDKN1B {P}
11. AKT3 leads to MDM2 {P}
12. AKT3 inhibits GSK3B {P}
13. AKT3 leads to IKBKG {P}
14. AKT3 leads to MTOR {P}
15. AKT3 leads to AR (dashed line)
16. CASP9 {P} inhibits [Apoptosis] (dashed line)
17. BAD inhibits [Apoptosis] (dashed line)
18. FOXO1 {P} inhibits [Apoptosis] (dashed line)
19. GSK3B {P} inhibits CREB3L1 {P}
20. GSK3B {P} inhibits CTNNB1 {P}
21. CREB3L1 {P} inhibits CREBBP [nucleus]
22. CREBBP [nucleus] leads to TP53 [nucleus]
23. TP53 [nucleus] leads to DNA [nucleus]
24. DNA [nucleus] leads to Impaired G1 and G2 arrest Reduced apoptosis Genomic instabillity [nucleus] (dashed line)
25. CTNNB1 {P} inhibits CREBBP [nucleus]
26. CTNNB1 {P} leads to TCF7 [nucleus]
27. TCF7 [nucleus] leads to DNA [nucleus]
28. DNA [nucleus] -> CCND1 [nucleus] (transcription/translation)
29. CCND1 [nucleus] leads to Cell proliferation [nucleus] (dashed line)
30. IKBKG {P} leads to NFKBIA
31. NFKBIA -- NFKB1
32. NFKB1 leads to DNA [nucleus]
33. DNA [nucleus] -> BCL2 [nucleus] (transcription/translation)
34. BCL2 [nucleus] leads to Cell survival [nucleus] (dashed line)
35. MTOR {P} leads to Tumor growth (dashed line)
36. AR leads to DNA [nucleus]
37. DNA [nucleus] -> PSA (KLK3) [nucleus] (transcription/translation)
38. PSA (KLK3) [nucleus] leads to Cell proliferation Survival [nucleus] (dashed line)
39. GRB2 leads to SOS1
40. SOS1 leads to KRAS
41. KRAS leads to RAF1 {P}
42. RAF1 {P} leads to (MAP2K1, MAP2K2)
43. (MAP2K1, MAP2K2) leads to MAPK1 {P}
44. MAPK1 {P} leads to AR (dashed line)
45. (MIR200A, MIR30D, MIR4664, MIR603) inhibits PDGFA
46. PDGFA binds PDGFRB
47. (CDKN1A {P}, CDKN1B {P}) leads to Cell cycle progression (dashed line)
48. (MIR3149, MIR466, MIR603, MIR3664) inhibits GRB2
49. (MIR3714, MIR30D, MIR466, MIR4311) inhibits SOS1
50. (MIR337, MIR30D, MIR4517) inhibits KRAS
51. (MIR589, MIR3714) inhibits RAF1 {P}

Members (49): MAP2K1, CREBBP, NFKB1, PDGFA, MIR3682, AR, TP53, NFKBIA, BCL2, KLK3, MIR589, CCND1, MIR1299, MIR4325, MIR4763, MIR3120, MIR3664, MIR4311, MIR363, PDGFRB, MIR200A, MIR30D, MIR4664, MIR603, MIR3149, MIR466, MIR3714, MIR337, MIR4517, PIK3CA, GRB2, SOS1, KRAS, RAF1, MAPK1, AKT3, CASP9, BAD, FOXO1, CDKN1A, CDKN1B, MDM2, GSK3B, IKBKG, MTOR, CREB3L1, CTNNB1, TCF7, MAP2K2

Compounds: DNA (CHEBI:16991), PIP3 (CHEBI:16618)

Linked pathways: Apoptosis; PI3K-Akt signaling; MAPK signaling; Cell cycle
Diagram labels: Nucleus; p53 signaling pathway; Cytokine-cytokine receptor interaction; Other target events
Notes on components:
- MIR4763: Annotated with MIMAT because BridgeDb version not yet up-to-date with latest
- MIR548: mirbase: no human MIR548
- MIR363: Annotated with MIMAT because BridgeDb version not yet up-to-date with latest
- MIR3714: Annotated with MIMAT because BridgeDb version not yet up-to-date with latest
- MIR4517: Annotated with MIMAT because BridgeDb version not yet up-to-date with latest
References:
- Moustafa AA et al. (2017) Identification of microRNA signature and potential pathway targets in prostate cancer. Exp Biol Med (Maywood). PMID 27903835